Riboflavin biosynthesis in Staphylococcus aureus (strain USA300)

Class: Cofactor biosynthesis

Sub-pathway: riboflavin from 2-hydroxy-3-oxobutyl phosphate and 5-amino-6-(D-ribitylamino)uracil
Step 1 of 2: 6,7-dimethyl-8-ribityllumazine synthase, gene ribH (SAUSA300_1712), UniProt Q2FFX3, EC 2.5.1.78
  (2S)-2-hydroxy-3-oxobutyl phosphate + 5-amino-6-(D-ribitylamino)uracil = 6,7-dimethyl-8-(1-D-ribityl)lumazine + phosphate + 2 H2O + H(+) [RHEA:26152]
  Evidence for the pathway: by sequence model
